Possible Homo sapiens genes, matched automatically to the figure's text: ATM, CDC25A, CDC25B, CDC25C, BRCA2, BRCA1, NEK6, FOXM1

Caption: CHEK2 pathway. CHEK2 is activated upon DNA damage. It is phosphorylated followed by homodimerization. In this form, it interacts with other genes affecting specific cellular activities in response to the initial damage.Abbreviations: CHEK2, checkpoint kinase 2; P, phosphorylated protein.
Paper: Current perspectives on CHEK2 mutations in breast cancer. Panagiotis Apostolou, et al. Breast Cancer (Dove Med Press). 2017;9:331-335. PMC5439543, F1
Pathway figure: CHEK2 pathway
